Pathway figure: Genetic and Developmental Basis of Cardiovascular Malformations
Paper: Genetic and Developmental Basis of Cardiovascular Malformations. Mohamad Azhar, et al. Clin Perinatol. ;43(1):39-53. PMC5215107, Figure 3
Text mining of the figure suggests these Homo sapiens genes: TGFB1, TGFB2, TGFB3, BMP2, BMP4, SMAD2, SMAD3, SMAD5, SMAD1, SMAD4, TBR1

Caption: TGFβs binds to a common TGFβ receptor complex, and signals through phosphorylation of the canonical TGFβ-specific SMADs (i.e., pSMAD2/3). The pSMAD2/3 forms a complex with SMAD4, which accumulates in the nucleus and can regulate target gene expression. SMAD4 also binds to BMP-specific SMADs (SMAD1/5/8), and therefore regulates BMP-target gene expression in heart development.
